A KEGG ortholog group

Functional classification:
  KEGG Orthology (KO) > Brite Hierarchies > Protein families: genetic information processing > Transcription factors
  Transcription factors > Prokaryotic type > Helix-turn-helix > LysR family

Name of this ortholog: LysR family transcriptional regulator, regulatory protein for tcuABC
KEGG ortholog K13794
Symbol: tcuR

Cross-references:
  COG: COG0583

References:
  Lewis JA et al. The Tricarballylate utilization (tcuRABC) genes of Salmonella enterica serovar Typhimurium LT2. J Bacteriol 186:1629-37 (2004) doi:10.1128/JB.186.6.1629-1637.2004
